Data on one enzyme class from the literature (BRENDA)
Reaction: (2E,6E)-farnesyl diphosphate = 5-epi-alpha-selinene + diphosphate

Agger, S.A.; Lopez-Gallego, F.; Hoye, T.R.; Schmidt-Dannert, C. Identification of sesquiterpene synthases from Nostoc punctiforme PCC 73102 and Nostoc sp. strain PCC 7120 (2008), J. Bacteriol., 190, 6084-6096.
Organisms: Nostoc punctiforme, Nostoc sp., Nostoc sp. PCC 712
Substrates and products: (2E,6E)-farnesyl diphosphate -> 8a-epi-alpha-selinene + diphosphate [Nostoc sp., Nostoc sp. PCC 712]; (E,E)-farnesyl diphosphate -> 8a-epi-alpha-selinene + diphosphate [Nostoc punctiforme]
KM: 0.0025 mM for (E,E)-farnesyl diphosphate (in 10 mM Tris-HCl, 10 mM MgCl2, 1 mM beta-mercaptoethanol, pH 8.0, at 30°C) [Nostoc punctiforme]; 0.0034 mM for (2E,6E)-farnesyl diphosphate (in 10 mM Tris-HCl, 10 mM MgCl2, 1 mM beta-mercaptoethanol, pH 8.0, at 30°C) [Nostoc sp.]
kcat: 0.044 s-1 for (2E,6E)-farnesyl diphosphate (in 10 mM Tris-HCl, 10 mM MgCl2, 1 mM beta-mercaptoethanol, pH 8.0, at 30°C) [Nostoc sp.]; 0.063 s-1 for (E,E)-farnesyl diphosphate (in 10 mM Tris-HCl, 10 mM MgCl2, 1 mM beta-mercaptoethanol, pH 8.0, at 30°C) [Nostoc punctiforme]
kcat/KM: 13000 mM-1 s-1 for (2E,6E)-farnesyl diphosphate (in 10 mM Tris-HCl, 10 mM MgCl2, 1 mM beta-mercaptoethanol, pH 8.0, at 30°C) [Nostoc sp.]; 24000 mM-1 s-1 for (E,E)-farnesyl diphosphate (in 10 mM Tris-HCl, 10 mM MgCl2, 1 mM beta-mercaptoethanol, pH 8.0, at 30°C) [Nostoc punctiforme]
Cloning: expressed in Escherichia coli BL21(DE3) cells [Nostoc sp., Nostoc punctiforme]
Purification: Talon metal affinity column chromatography [Nostoc sp., Nostoc punctiforme]

Enzyme: EC 4.2.3.90: 5-epi-alpha-selinene synthase.
Class: Lyases > Carbon-oxygen lyases > Acting on phosphates
Synonyms: NP1, NS1, terpene synthase
MetaCyc pathways: selinene biosynthesis
Agger 2008, Names used: NP1 [Nostoc punctiforme]; NS1 [Nostoc sp.]; terpene synthase [Nostoc sp., Nostoc punctiforme]